Organism: Homo sapiens
Source: miRTarBase
Content: experimentally tested microRNA to target interactions; genes are those of the organism named

Repressed targets with strong evidence (3):
- PDK1 (pyruvate dehydrogenase kinase 1): Luciferase reporter assay, qRT-PCR, Western blot; PMID 26084420
- ZEB2 (zinc finger E-box binding homeobox 2): Luciferase reporter assay, qRT-PCR, Western blot; PMID 26646296
- HIF1A (hypoxia inducible factor 1 subunit alpha): qRT-PCR, Western blot; PMID 27284341

Weak evidence from HITS-CLIP, PMID 19536157 (7):
ATP6V1A, CDCA4, MEOX2, RBM41, TAS2R4, TMT1A, TXNDC12

Weak evidence from HITS-CLIP, PMID 21572407 (1):
- SPRED1 (sprouty related EVH1 domain containing 1)

Weak evidence from HITS-CLIP, PMID 23313552 (4):
CEMIP2, CYBRD1, HYCC2, RSBN1

Weak evidence from HITS-CLIP, PMID 23824327 (17):
- AS3MT (arsenite methyltransferase)
- CCDC174 (coiled-coil domain containing 174)
- CCDC93 (CCC complex scaffolding subunit CCDC93)
- EMCN (endomucin)
- ERGIC1 (endoplasmic reticulum-golgi intermediate compartment 1)
- FREM1 (FRAS1 related extracellular matrix 1)
- FZD9 (frizzled class receptor 9)
- IER3IP1 (immediate early response 3 interacting protein 1)
- IRAG1 (inositol 1,4,5-triphosphate receptor associated 1)
- LILRB2 (leukocyte immunoglobulin like receptor B2)
- LPXN (leupaxin)
- PAG1 (phosphoprotein membrane anchor with glycosphingolipid microdomains 1)
- PAK5 (p21 (RAC1) activated kinase 5)
- TDRD6 (tudor domain containing 6)
- TIPRL (TOR signaling pathway regulator)
- YY1 (YY1 transcription factor)
- ZNF652 (zinc finger protein 652)

Weak evidence from PAR-CLIP, HITS-CLIP, PMID 21572407 (1):
TRIM42

Weak evidence from PAR-CLIP, PMID 20371350 (7):
ARL6IP1 CBX2 DEK ENTR1 NUFIP2 SHISA2 ZFP64

Weak evidence from PAR-CLIP, PMID 21572407 (6):
MECP2, CCND2, ASB16, NUP43, BBS5, GOSR1

Weak evidence from PAR-CLIP, PMID 22012620 (2):
- CSNK2A1 (casein kinase 2 alpha 1)
- ZNF527 (zinc finger protein 527)

Weak evidence from PAR-CLIP, PMID 22100165 (5):
- GNA13 (G protein subunit alpha 13)
- IGFBP4 (insulin like growth factor binding protein 4)
- IKBIP (IKBKB interacting protein)
- PCP4L1 (Purkinje cell protein 4 like 1)
- TMBIM4 (transmembrane BAX inhibitor motif containing 4)

Weak evidence from PAR-CLIP, PMID 22291592 (1):
SLC46A1

Weak evidence from PAR-CLIP, PMID 23446348 (2):
PEX5L VAPB

Weak evidence from PAR-CLIP, PMID 23592263 (2):
- FEM1B (fem-1 homolog B)
- TAOK1 (TAO kinase 1)

Weak evidence from PAR-CLIP, PMID 27292025 (3):
- DTL (denticleless E3 ubiquitin protein ligase adapter)
- OSTM1 (osteoclastogenesis associated transmembrane protein 1)
- TPM3 (tropomyosin 3)

microRNA: hsa-miR-138-1-3p
